XLFG xyloglucan oligosaccharide (cpd23864) in ModelSEED biochemistry

formula C57H96O47, charge 0, mass 1532.0; SMILES C[C@H]1O[C@@H](O[C@H]2[C@H](O[C@H]3[C@@H](OC[C@H]4O[C@@H](O[C@H]5[C@H](O)[C@@H](O)C(O)O[C@@H]5CO)[C@H](O)[C@@H](O)[C@@H]4O[C@@H]4O[C@H](CO[C@H]5OC[C@@H](O)[C@H](O)[C@H]5O[C@@H]5O[C@H](CO)[C@H](O)[C@H](O)[C@H]5O)[C@@H](O[C@@H]5O[C@H](CO[C@H]6OC[C@@H](O)[C@H](O)[C@H]6O)[C@@H](O)[C@H](O)[C@H]5O)[C@H](O)[C@H]4O)OC[C@@H](O)[C@@H]3O)O[C@H](CO)[C@H](O)[C@@H]2O)[C@H](O)[C@@H](O)[C@H]1O; InChIKey UXLCPUQLASXUCI-LRZKYNRXSA-N

MetaCyc CPD-13417

Formed in:
- H2O [inside] + ATP [inside] + XLFG xyloglucan oligosaccharide [outside] => ADP [inside] + Phosphate [inside] + H+ [inside] + XLFG xyloglucan oligosaccharide [inside] (rxn18526, EC 3.6.3.18)
- H2O + Xyloglucan <=> XLXG xyloglucan oligosaccharide + XLFG xyloglucan oligosaccharide + XXFG xyloglucan oligosaccharide (rxn43726, EC 3.2.1.151)
Consumed in:
- H2O + XLFG xyloglucan oligosaccharide <=> L-Fucose + XLLG xyloglucan oligosaccharide (rxn43462, EC 3.2.1.51)